Regulon: PurR regulon
Organism: Bacillus amyloliquefaciens FZB42
Source: RegPrecise 3
Regulator type: Transcription factor
Regulation mode: repressor
Size: 24 genes in 10 operons
Method: comparative genomics reconstruction; positions are relative to the first gene's start codon
Biological process: Purine metabolism
Effector: 5-phosphoribosyl 1-pyrophosphate
Regulator family: PurR
Regulator locus tag: RBAM_000560
Regulog: PurR - Bacillales

Regulated operons:
Operon pbuG
  Site: ATTAACGAATAAAC-(16)-GATTGTTCGTTTTT at -316 (score 8.8)
  pbuG (RBAM_006790): Hypoxanthine/guanine permease PbuG
Operon purR-yabJ
  Site: AAATCCGTATGTTA-(16)-AATTATTCGGATTT at -57 (score 9.1)
  purR (RBAM_000560): Transcriptional repressor of the purine biosinthesis, PurR family
  yabJ (RBAM_000570): Translation initiation inhibitor, yjgF family
Operon nusB-folD
  Site: AAATCCGAATGAAA-(16)-AAATATTCGGCATT at -149 (score 8.9)
  nusB (RBAM_022650): Transcription termination factor
  folD (RBAM_022640): Methylenetetrahydrofolate dehydrogenase (NADP+) (EC 1.5.1.5) / Methenyltetrahydrofolate cyclohydrolase (EC 3.5.4.9)
Operon xpt-pbuX
  Site: AAACACGAATAATC-(16)-AAAAGTTCGGAAAT at -287 (score 8.5)
  xpt (RBAM_020260): Xanthine phosphoribosyltransferase (EC 2.4.2.22)
  pbuX (RBAM_020250): Xanthine permease
Operon purA
  Site: TAAGGCGAACAAAC-(17)-AAATGTTCGGATTT at -132 (score 8.6)
  purA (RBAM_037450): Adenylosuccinate synthetase (EC 6.3.4.4)
Operon guaC
  Site: AAAGACGAACATTT-(16)-TATTATTCGCTTTT at -57 (score 9.5)
  guaC (RBAM_029180): GMP reductase (EC 1.7.1.7)
Operon glyA
  Site: GAATGCGAATGATG-(17)-TAATGTTCGTGTTT at -159 (score 8.6)
  glyA (RBAM_034060): Serine hydroxymethyltransferase (EC 2.1.2.1)
Operon purE-purK-purB-purC-purS-purQ-purL-purF-purM-purN-purH-purD
  Site: AAACACGAACATTA-(16)-TATCGTTCGATAAT at -314 (score 9)
  purE (RBAM_006840): Phosphoribosylaminoimidazole carboxylase catalytic subunit (EC 4.1.1.21)
  purK (RBAM_006850): Phosphoribosylaminoimidazole carboxylase ATPase subunit (EC 4.1.1.21)
  purB (RBAM_006860): Adenylosuccinate lyase (EC 4.3.2.2)
  purC (RBAM_006870): Phosphoribosylaminoimidazole-succinocarboxamide synthase (EC 6.3.2.6)
  purS (RBAM_006880): Phosphoribosylformylglycinamidine synthase, PurS subunit (EC 6.3.5.3)
  purQ (RBAM_006890): Phosphoribosylformylglycinamidine synthase, glutamine amidotransferase subunit (EC 6.3.5.3)
  purL (RBAM_006900): Phosphoribosylformylglycinamidine synthase, synthetase subunit (EC 6.3.5.3)
  purF (RBAM_006910): Amidophosphoribosyltransferase (EC 2.4.2.14)
  purM (RBAM_006920): Phosphoribosylformylglycinamidine cyclo-ligase (EC 6.3.3.1)
  purN (RBAM_006930): Phosphoribosylglycinamide formyltransferase (EC 2.1.2.2)
  purH (RBAM_006940): IMP cyclohydrolase (EC 3.5.4.10) / Phosphoribosylaminoimidazolecarboxamide formyltransferase (EC 2.1.2.3)
  purD (RBAM_006950): Phosphoribosylamine--glycine ligase (EC 6.3.4.13)
Operon pbuO
  Site: TAAAACGAATAATA-(17)-AAATGTTCGTCATT at -55 (score 9.2)
  pbuO (RBAM_027090): Xanthine/uracil/thiamine/ascorbate permease family protein
Operon steT
  Site: AATAACGAACCTTC-(16)-TAATGTTCGCTTTT at -202 (score 8.8)
  steT (RBAM_012710): Serine/threonine exchanger SteT
